Text mining of the figure suggests these Homo sapiens genes: GLUD2, TRPC3, CACNA1A, PRKCG, PDYN, ATXN1
Text mining of the figure suggests these Mus musculus genes: Trpc3, Cacna1a, Ea2, Prkcg, Pdyn, Atxn1

Caption: TRPC3 is a key player in the mGluR1 signaling pathway, which is vital for Purkinje cell function. Glutamate released from granule cell terminals binds to the mGluR1 receptor at the Purkinje cell postsynaptic site, which activates phospholipase C/D via Gα protein to produce inositol triphosphate (IP3) and diacylglycerol (DAG). Prodynorphin (PDYN) expression is inversely correlated with the expression of mGluR1 (dotted line). The GluD2 receptor is associated with a mGluR1-TRPC3-PKCγ signaling complex and might regulate mGluR1-mediated synaptic transmission in cerebellar neurons. IP3 subsequently binds to its receptor IP3R1 in the endoplasmic reticulum (ER), resulting in Ca2+ release from this intracellular store. Protein kinase C γ (PKCγ) is activated by DAG and Ca2+. mGluR1-dependent synaptic depolarization is dependent on TRPC3. TRPC3 can be regulated by DAG, interaction with IP3R1, and inhibitory phosphorylation by PKCγ (dashed lines). Activation of TRPC3 results in Ca2+ influx. TRPC3 is also permeable for Na+ ions and might activate voltage-gated calcium channels including Cav2.1 through changes in membrane potential (ΔVm, dashed line). Loss of any component in the depicted signaling cascade results in cerebellar ataxia in human and/or mouse. Names of mutant ataxic mice and human genetic ataxias associated with mutations in genes encoding signaling molecules are indicated in light blue. Gene names that differ from the protein names are shown in parentheses. Knockout mice deficient in the genes encoding mGluR1, Gαq and PLCβ4 also display cerebellar ataxia. Please see [] for a more detailed review.
Paper: From mice to men: TRPC3 in cerebellar ataxia. Esther B. E. Becker. Cerebellum. 2017 Dec;16(5-6):877-879. PMC6034647, F1
Pathway figure: From mice to men: TRPC3 in cerebellar ataxia
